Caption: Schematic model representing MSP as a negative regulator of NASH in hepatocytes and macrophages. Mediators of inflammatory stress—FFA, LPS or oxLDL—induce gene expression of key pro-inflammatory (Tnfα, Il-6 and Mcp-1) and lipogenic (Srebf-1 and Fas) markers in hepatocytes and macrophages, precipitating a pathophysiological condition termed NASH. MSP, a hepatokine and ligand for the RON receptor tyrosine kinase, activates AMPK signaling pathway, in turn stimulating fatty acid oxidation (via the upregulation of Pgc-1α, Cpt-1 and Aco) and inhibiting inflammation and lipogenesis in ex vivo and in vitro models mimicking NASH. AMPK, AMP-activated protein kinase; Aco, acyl-CoA oxidase; Cpt-1, carnitine palmitoyltransferase I; FFA, free fatty acid; IL-6, interleukin 6; LPS, lipopolysaccharide; Mcp-1, monocyte chemoattractant protein-1; MSP, macrophage-stimulating protein; oxLDL, oxidized low-density lipoprotein; Pgc-1α, peroxisome proliferator-activated receptor-γ (PPARγ) coactivator-1α RON, recepteur d'origine nantais; TNFα, tumor necrosis factor-α.
Paper: MSP is a negative regulator of inflammation and lipogenesis in ex vivo models of non-alcoholic steatohepatitis. Dipanjan Chanda, et al. Exp Mol Med. 2016 Sep;48(9):e258. PMC5050298, F6
Pathway figure: Schematic model representing MSP as a negative regulator of NASH in hepatocytes and macrophages
